Disease: SEMD, Pakistani type
KEGG disease H00761
Also called: Brachyolmia type 4
Category: Congenital malformation

Spondyloepimetaphyseal dysplasia (SEMD) Pakistani type, also known as brachyolmia type 4, is characterized by short, bowed lower limbs, mild brachydactyly, enlarged knee joints, and early-onset osteoarthropathy. Radiographs show delayed epiphyseal ossification in hips and knees. Nonsense mutation in ATPSK2/PAPSS2 has been reported.

Genes
* PAPSS2 (3'-phosphoadenosine 5'-phosphosulfate synthase 2)

Pathways
* Purine metabolism (hsa00230)
* Selenocompound metabolism (hsa00450)
* Sulfur metabolism (hsa00920)

Parent group
* Brachyolmia
* Spondyloepimetaphyseal dysplasia

Classification
* Human diseases in ICD-11 classification > 20 Developmental anomalies > Multiple developmental anomalies or syndromes > LD24  Syndromes with skeletal anomalies as a major feature

Cross-references
* ICD-11: LD24.3
* MeSH: C567551
* OMIM: 612847

References
* Ahmad M et al. Distinct, autosomal recessive form of spondyloepimetaphyseal dysplasia segregating in an inbred Pakistani kindred. PMID:9714015
* Faiyaz ul Haque M et al. Mutations in orthologous genes in human spondyloepimetaphyseal dysplasia and the brachymorphic mouse. Nat Genet 20:157-62 (1998) PMID:9771708
* Miyake N et al. PAPSS2 mutations cause autosomal recessive brachyolmia. J Med Genet 49:533-8 (2012) doi:10.1136/jmedgenet-2012-101039
